MNXR185828: parthenolide 3-hydroxylase

Reaction: parthenolide + Reduced flavin + O2 = Flavin + 3beta-hydroxyparthenolide + H2O
Not balanced or not checked.

The same reaction in each source database:
- ModelSEED rxn44613 (parthenolide 3-hydroxylase): O2 + Reduced flavin + parthenolide = H2O + H+ + Flavin + 3beta-hydroxyparthenolide
